Psma3 (MGI:MGI:104883)
Organism: Mus musculus
Type: Gene Ontology causal activity model

Annotated activities:
- Psma3 has protein binding; input Atg7 [PMID 11890701]
Other statements:
- Psma3 (part of proteasome core complex) [PMID 20498273]